KCNE2 (Homo sapiens): relations recorded in HumanCyc
The pairs below are inferred automatically from reactions and complexes. Any citations are for those, not for the pair itself.

KCNE2 catalyses a step that follows the step catalysed by SLC24A1.
KCNE2 catalyses a step that precedes the step catalysed by SLC24A1.
KCNE2 controls transport of the chemical potassium(1+) [PMID 9023774, 9230439, 9452476, 9831708, 10025409, 10219239 and 51 more].